Journey of a generation: advances and promises in the study of primordial germ cell migration
The journey of a generation: advances and promises in the study of primordial germ cell migration. Lacy J. Barton, et al. Development. 2024 Apr 1;151(7):dev201102. PMC11165723, F3

PGC migration strategies and signaling logic. Migrating PGCs interpret chemical guidance cues using different classes of receptors and lipid phosphate phosphatases. Rho-GTPases commonly establish cell polarity, but their upstream linkage to guidance receptors is largely unclear. Different receptor–cue pairs that affect PGC guidance (classified by a role in early or late migration if known, following the convention described in ) are shown on the right of each species-specific PGC schematic. Lipid phosphate phosphatases (LPPs) dephosphorylate unidentified phospholipids to establish permissive migration zones. (A) Signaling pathways at the front and rear of zebrafish PGCs. In a typical front bleb cycle, Rac1 signaling first activates Arp2/3 to create an F-actin template. RhoA and calcium-MLCK signaling then drive actomyosin contractility to form a pressurized bleb, a region of plasma membrane detached from the actin cortex. Retrograde F-actin flow occurs from front to back, moving F-actin-linked proteins, such as Ezrin and septins, to the back to inhibit bleb formation and enhance front–back polarity. (B) Signaling pathways at the front and rear of Drosophila PGCs. Net actin polymerization at the cell front is required to maintain front-to-rear cortical actin flows, but the molecular details are unclear. A proposed front F-actin polymerization pathway includes the generation of PIP2 leading to Arp2/3-driven branched actin polymerization. However, inhibition of the Arp2/3 complex only mildly perturbs cortical flow, suggesting that a formin is involved. At the rear of PGCs, AMPK phosphorylates RhoGEF2, mediating its release from inhibitory microtubule interactions. This allows RhoGEF2 to activate RhoA and generate actomyosin contractility to direct cortical flow. (C) Signaling pathways at the front and rear of Xenopus PGCs. In culture, motile Xenopus PGCs are elongated with a leading bleb. Similar to Drosophila PGCs, RhoA signaling appears to be more crucial than Rac1 and is likely active at the rear. PIP3 has been shown to be enriched in blebs in a Kif13b-dependent manner and likely regulates actomyosin contractility to generate blebs. Retrograde F-actin flow likely occurs, but it is unclear whether it is local or global. (D) Signaling pathways at the front and rear of mouse PGCs. The importance of PI3K and Src are inferred from in vitro studies with inhibitors, whereas the importance of Rac1 has been shown in vivo. No functional data exists for signaling or cytoskeletal function at the rear of mouse PGCs. AMPK, AMP-activated protein kinase; Cxcl12, C-X-C motif chemokine ligand 12; Cxcr4, C-X-C motif chemokine receptor 4; FGF, fibroblast growth factor; FGFR, fibroblast growth factor receptor; GPCR, G protein-coupled receptor; HH, hedgehog; Jak, Janus kinases; JH, Juvenile hormone; KIF, kinesin family member 13B; LPP, lipid phosphate phosphatase; MT, microtubule; PI3K, phosphoinositide 3-kinase; PIP5K, phosphatidylinositol-4-phosphate 5-kinase; PIP2, phosphatidylinositol 4,5-bisphosphate [PtdIns(4,5)P2]; PIP3, phosphatidylinositol (3,4,5)-trisphosphate [PtdIns(3,4,5)P3]; Ptc, Patched; Ror2, receptor tyrosine kinase like orphan receptor 2; RTK, receptor tyrosine kinase; Src, Rous sarcoma oncogene; Stat, signal transducer and activator of transcription; TGFβ, transforming growth factor β; TGFβR, transforming growth factor β receptor.

Possible Homo sapiens genes, matched automatically to the figure's text: RHOA, RAC1, CXCL12, CXCR4, LPP, KIF13B, SRC, ROR2, KIT
